Reaction: thiosulfate + a reduced two electron carrier = hydrogen sulfide + sulfite + Acceptor
Not balanced or not checked.
Compounds:
- thiosulfate (MNXM1094289; chebi:33542), HO3S2, charge -1, SMILES [H]SS(=O)(=O)[O-]
- a reduced two electron carrier (MNXM36; metacycM:Donor-H2), H4*, charge 0, SMILES [H][*]([H])([H])[H]
- hydrogen sulfide (MNXM1366460; chebi:29919), HS, charge -1, SMILES [H][S-]
- sulfite (MNXM726339; chebi:17359), O3S, charge -2, SMILES O=S([O-])[O-]
- Acceptor (MNXM8975; keggC:C00028)

The same reaction in each source database:
- ModelSEED: H2S2O3 + Donor-H2 = H+ + Sulfite + H2S + Acceptor

Names: thiosulfate reductase (disproportionating); RXN-8339.c; RXN-8339.e
EC numbers: 1.97.1.-
Source identifiers: ModelSEED rxn24827, ModelSEED rxn24828
MetaNetX MNXR177185
